MNXR178753: TRANS-RXNAVI-26433.ce.brachyexp.CPD-6001_CPD-6001

Reaction: beta-L-ribose [side 1] = beta-L-ribose [side 2]
Mass and charge balanced. Transport between compartments.
Compounds:
- beta-L-ribose (MNXM736176; chebi:47005), C5H10O5, charge 0, SMILES OC[C@@H]1O[C@H](O)[C@@H](O)[C@H]1O

The same reaction in each source database:
- ModelSEED rxn29421 (TRANS-RXNAVI-26433.ce.brachyexp.CPD-6001_CPD-6001): L-ribose [outside] = L-ribose [inside]
